Therapeutic targets in cancer cell metabolism and autophagy
Therapeutic targets in cancer cell metabolism and autophagy. Heesun Cheong, et al. Nat Biotechnol. ;30(7):10.1038/nbt.2285. PMC3876738, F2

Various growth and nutrient signaling pathways are associated with regulation of autophagy. Following inhibition of mTOR, the ULK/Atg13/FIP200 complex is activated and initiate autophagosome/phagophore formation. The class III PI3 kinase (Vps34)-Atg14L-Beclin 1 complex also regulates the autophagosome nucleation step. To expand the autophagosome membrane, two ubiquitin-like conjugation systems are required for conjugation of LC3 and Atg12 to phosphatidyl ethanolamine (PE) on the autophagosome membrane and Atg5, respectively. Further, the Atg12-Atg5 conjugate interacts with Atg16, presumably located on the surface of the autophagosome membrane. The complete autophagosome fuse with the lysosome to form the autolysosome and cargo molecules enwrapped by autophagosomes are degraded by lysosomal hydrolases and recycled back to the cytoplasm. As shown in red, a variety of pharmacological inhibitors are depicted which modulate distinct steps of autophagy. Some autophagy proteins which enzymatic activity (shown in green and yellow) could be crucial target proteins for modulation of autophagy activity. Potential points where inhibitors could be potentially developed are shown in blank boxes.

Text mining of the figure suggests these Homo sapiens genes: MTOR, ATG13, ATG12, ATG7, ATG5, ATG3, ATG10
